Comprehensive metabolism of macrophages in sepsis
Macrophage metabolism reprogramming in sepsis: Pathogenesis and therapeutic implications (Review). Tong Zhao, et al. Int J Mol Med. 2026 Jun;57(6). PMC13085979, F4

Comprehensive metabolism of macrophages in sepsis. The figure illustrates the non-linear interdependencies among carbohydrate, lipid and amino acid metabolism. Key regulatory nodes include the citrate-to-acetyl-CoA shunt for lipid accumulation, the glutamine-to-α-KG anaplerotic pathway for mitochondrial buffering and the lactate-H3K18la axis driving arginine metabolic shifts. Potential therapeutic agents (such as 2-DG, metformin and PPAR agonists) are mapped to specific metabolic checkpoints to provide a roadmap for precision immunometabolic therapy. Arg1, arginase 1; α-KG, α-ketoglutarate; H3K18la, histone H3 lysine 18 lactylation; AMPK, adenosine 5'-monophosphate (AMP)-activated protein kinase; mTOR, mammalian target of rapamycin; HIF-1α, hypoxia inducible factor-1α; PKM2, pyruvate kinase M2; ETC, electron transport chain; TCA, tricarboxylic acid; NADPH, nicotinamide adenine dinucleotide phosphate hydrogen; FFA, free fatty acid; PPAR, peroxisome proliferator activated receptor; ABCA1, ATP-binding cassette protein A1; ABCG1, ATP-binding cassette protein G1; 2-DG, 2-deoxy-d-glucose

Automatic matches of the figure's words to Homo sapiens gene names (unchecked): ARG1, ABCA1, ABCG1
